Pathway figure: CREB-B acts as a key mediator of NPF/NO pathway involved in phase-related locomotor plasticity in locusts
Paper: CREB-B acts as a key mediator of NPF/NO pathway involved in phase-related locomotor plasticity in locusts. Li Hou, et al. PLoS Genet. 2019 May;15(5):e1008176. PMC6561586, F8

Caption: During isolation, the up-regulation of NPF2 signal suppresses the NOS transcription by inhibiting CREB-B phosphorylation catalyzed by PKA, thus reducing locomotor activity. Upon crowding, the down-regulation of NPF2 signal promotes PKA activity, which in turn activates CREB-B phosphorylation and NOS transcription and consequently enhanced locomotor activity. Blue dots in the locust brain indicate NPF2 localization. Bold indicates increased levels or activity.
